Biosynthetic pathway of steroidal alkaloids and steroidal saponins in three Solanum species
Complex engineering of Solanum alkaloids structural diversity in Nicotiana benthamiana
. Sachin A. Gharat, et al. Plant Biotechnol J. 2026 Jan;24(1). PMC12854888, F1

The biosynthetic pathway of steroidal alkaloids and steroidal saponins in three Solanum species. Specific activity catalysed by each enzyme is shown in red on the structures. The core tomatidenol aglycone biosynthesis pathway is represented in a light green shaded oval shape. Coloured arrows represent the branches of SGA and saponin biosynthesis specific to Solanum species (Solanum melongena; Solanum nigrum; Solanum lycopersicum). The SGAs pathway in potato is not shown. S. melongena GAME8 is marked by an asterisk and its activity in forming C‐25(R) is represented on the structure. Unknown enzyme activity is shown with a question mark. GAME, GLYCOALKALOID METABOLISM; PGA, Potato GlycoAlkaloid biosynthesis; DOX, Dioxygenase; UGT, Uridine diphosphate glycosyltransferase; Glu, Glucose; Gal, Galactose; Xyl, Xylose; Rha, Rhamnose; Nb, Nicotiana benthamiana; GlcA, Glucuronic acid moiety. Eggplant and tomato (green and red stages) fruit images were generated in BioRender (https://www.biorender.com/)

Candidate Homo sapiens genes, from OCR of the figure and alias matching: PGA3
